HLA-A: innate immunity interactions
Curated in InnateDB. Organism: Homo sapiens.

KIR2DS4 directly interacts with HLA-A (direct interaction). fluorescence polarization spectroscopy, PMID 19858347
KIR3DL1 physically associates with HLA-A (physical association). anti tag coimmunoprecipitation, natural killer cell, peripheral blood, PMID 21115737
LILRB2 physically associates with HLA-A, HLA-B, HLA-C (MHC I) (physical association). fluorescent resonance energy transfer, basophilic myeloblast, peripheral blood, PMID 17420263
TAP1 physically associates with HLA-A (physical association). coimmunoprecipitation, epithelial cell, cervical cancer cell line, PMID 17055437
TAP1 physically associates with HLA-A (physical association). unspecified method, B cell, lymphoma cell line, PMID 11884415